Automatic matches of the figure's words to Homo sapiens gene names (unchecked): YTHDF2, DUSP1, MAP2K4, MAP4K4, JAK2, STAT3, HMGB1, NLRP3, GSDMD, NEDD4, FGF2, PTEN, ACER2

Caption: YTHDF2 modulates MAPK, JAK–STAT, PI3K-AKT, TLRs, and the NLRP3 inflammasome. YTHDF2 modulates inflammation, aging, and tumors by regulating the (A) MAPK, (B) JAK–STAT, and (C) PI3K-AKT pathways; (D) TLRs; and (E) the NLRP3 inflammasome
Paper: YTHDF2 in inflammation: Mechanisms and therapeutic strategies. Junxiu Liu, et al. Genes Dis. 2026 May;13(3). PMC12886528, F4
Pathway figure: YTHDF2 modulates MAPK, JAK–STAT, PI3K-AKT, TLRs, and the NLRP3 inflammasome
